Reaction: NADH (MNXM10) + crocetin dialdehyde (MNXM4535) = palustradiene-diol (MNXM12582) + NAD(+) (MNXM8)
Not balanced or not checked.

The same reaction in each source database:
- ModelSEED: NAD + palustradiene-diol = NADH + 7 H+ + Crocetin dialdehyde

Names: alcohol dehydrogenase [NAD(P)+]; ALCOHOL-DEHYDROGENASE-NADP+-RXN.c.metaexp.CPD-8660_CPD-8715_NAD_NADH; alcohol dehydrogenase [NAD(P)]; alcohol:NAD(P)+ oxidoreductase; aldehyde reductase (NADPH/NADH); retinal reductase; alcohol dehydrogenase [NAD(P)(+)]
EC numbers: 1.1.1.71 (alcohol dehydrogenase [NAD(P)(+)])
Source identifiers: ModelSEED rxn36219
MetaNetX MNXR181545
